Graphical summary of our findings regarding the thiamine uptake pathway in B
Thiamine is a vitamin for plant-pathogenic powdery mildew fungi. Björn Sabelleck, et al. iScience. 2025 Aug 15;28(8). PMC12329505, F8

Graphical summary of our findings regarding the thiamine uptake pathway in B. hordeiThe scheme shows a germinated powdery mildew conidiospore on the surface of a leaf epidermal plant cell. The fungal sporeling has a germ tube and an appressorium and has formed successfully a haustorium inside the plant host cell. Our data suggest that powdery mildews lack enzymes for the biosynthesis of thiamine (T) (Figure 2) but still have a functional uptake and conversion pathway, comprised of the DUR31 thiamine transporter (Figure 6) and the thiamine pyrophosphate kinase THI80 (Figure 4), which converts thiamine to its bioactive form thiamine pyrophosphate (TPP). We further provide B. hordei candidates for the extracellular acid phosphatase PHO3, which dephosphorylates thiamine phosphates (TPP and/or TP) to thiamine, and the mitochondrial TPP transporters THI74 and TPC1 (Figure 7). Most of the enzymes that use TPP as a cofactor are located in mitochondria. Our in silico analysis depicts the presence of the TPP binding fold in these enzymes (Table S3), and we experimentally validated the TPP dependency for transketolase (TKL; Figure 3). The most likely source of thiamine is the host plant
